Glycochenodeoxycholate (cpd03247) in ModelSEED biochemistry

formula C26H42NO5, charge -1, mass 448.0

Formed in:
- Glycine + Chenodeoxycholoyl-CoA <=> CoA + H+ + Glycochenodeoxycholate (rxn14193, EC 2.3.1.65)
Consumed in:
- H2O + Glycochenodeoxycholate <=> Glycine + Chenodiol (rxn02795, EC 3.5.1.24)
- 3-phosphoadenylylsulfate + Glycochenodeoxycholate <=> Adenosine 3-5-bisphosphate + H+ + Glycochenodeoxycholate 7-sulfate (rxn05043, EC 2.8.2.34)